superpathway of polyamine biosynthesis III

Organisms with evidence: Corynebacterium glutamicum ATCC 13032, Bacillus subtilis, Escherichia coli str. K-12 substr. MG1655, Methanocaldococcus jannaschii, Arabidopsis thaliana, Halomonas elongata DSM 2581, Vibrio cholerae, Acinetobacter baumannii, Acinetobacter baumannii AYE, Pseudomonas aeruginosa PAO1, Sinorhizobium meliloti 1021, Campylobacter jejuni subsp. jejuni 81116, Vibrio alginolyticus NBRC 15630 = ATCC 17749, Vibrio vulnificus CMCP6, Acinetobacter calcoaceticus
Source: MetaCyc
The source copy stores no step order; order and directions below are inferred from shared metabolites.

Steps:
1. L-aspartate + ATP => L-aspartyl-4-phosphate + ADP (EC 2.7.2.4; ASPARTATEKIN-RXN)
   enzyme: aspartokinase [Corynebacterium glutamicum], encoded by lysCβ (Cgl0251)
   enzyme: aspartate kinase I [Bacillus subtilis], encoded by dapG (BSU16760); inhibited by meso-diaminopimelate; located in cytosol
   enzyme: aspartate kinase [Escherichia coli], encoded by thrA (b0002); activated by L-homoserine; inhibited by L-threonine (competitive), L-lysine
   enzyme: aspartate kinase [Methanocaldococcus jannaschii], encoded by MJ0571; cofactors: Mg2+; inhibited by L-threonine (competitive)
   enzyme: aspartate kinase [Escherichia coli], encoded by lysC (b4024); inhibited by L-lysine (allosteric), S-(2-aminoethyl)-L-cysteine, L-leucine; located in cytosol
   enzyme: aspartate kinase [Escherichia coli], encoded by metL (b3940); located in cytosol
   enzyme: aspartate kinase [Arabidopsis thaliana], encoded by AK3 (At3g02020)
   enzyme: aspartate kinase II [Bacillus subtilis], encoded by lysCβ (BSU28470); activated by ammonium, K+; inhibited by L-lysine (noncompetitive)
   enzyme: aspartokinase [Halomonas elongata DSM 2581], encoded by lysC (E1V8H0)
   enzyme: aspartate kinase III [Bacillus subtilis], encoded by yclM (BSU03790); activated by L-threonine (allosteric); inhibited by L-lysine (noncompetitive)
2. L-aspartyl-4-phosphate + NADPH + H+ <=> L-aspartate 4-semialdehyde + phosphate + NADP+ (EC 1.2.1.11; ASPARTATE-SEMIALDEHYDE-DEHYDROGENASE-RXN)
   enzyme: aspartate-semialdehyde dehydrogenase [Methanocaldococcus jannaschii], encoded by asd (MJ0205)
   enzyme: aspartate semialdehyde dehydrogenase [Arabidopsis thaliana], encoded by AT1G14810 (Q8VYI4)
   enzyme: aspartate-β-semialdehyde dehydrogenase [Vibrio cholerae], encoded by asd (VC_2036)
   enzyme: aspartate-semialdehyde dehydrogenase [Halomonas elongata DSM 2581], encoded by asd (E1VB58); inhibited by formaldehyde
   enzyme: aspartate-semialdehyde dehydrogenase [Escherichia coli], encoded by asd (b3433); inhibited by glutathione, boric acid, 5,5'-dithio-bis-2-nitrobenzoate, ammonium, Na+, L-2-amino-4-oxo-5-chloropentanoate (competitive), K+, iodoacetate (noncompetitive), p-hydroxymercuribenzoate (noncompetitive), tris, N-ethylmaleimide (noncompetitive), L-cystine; located in cytosol
   enzyme: aspartate semialdehyde dehydrogenase [Bacillus subtilis], encoded by asd (BSU16750)
3. L-2,4-diaminobutanoate + 2-oxoglutarate <=> L-aspartate 4-semialdehyde + L-glutamate (EC 2.6.1.76; R101-RXN)
   enzyme: diaminobutyrate aminotransferase [Acinetobacter baumannii], encoded by dat (P56744)
   enzyme: diaminobutyrate—2-oxoglutarate transaminase [Acinetobacter baumannii AYE], encoded by dat (B0VCM6); cofactors: pyridoxal 5'-phosphate
   enzyme: L-2,4-diaminobutyrate:2-ketoglutarate 4-aminotransferase [Pseudomonas aeruginosa], encoded by pvdH (Q9I168)
   enzyme: diaminobutyrate--2-oxoglutarate transaminase [Sinorhizobium meliloti], encoded by rhbA (RA1258)
   enzyme: diaminobutyrate-2-oxoglutarate transaminase [Halomonas elongata DSM 2581], encoded by ectB (HELO_2589); cofactors: pyridoxal 5'-phosphate; activated by K+
   enzyme: L-2,4-diaminobutyrate aminotransferase [Vibrio cholerae], encoded by VC1625 (D0WZF8)
4. L-aspartate 4-semialdehyde + putrescine + NADPH + H+ => carboxyspermidine + H2O + NADP+ (EC 1.5.1.43; RXN-11566)
   enzyme: carboxyspermidine dehydrogenase [Campylobacter jejuni], encoded by C8J_0166 (A0A1J6U6V7)
   enzyme: carboxyspermidine dehydrogenase [Vibrio alginolyticus NBRC 15630 = ATCC 17749], encoded by nspC (A0A0H0Y814)
   enzyme: carboxyspermidine dehydrogenase [Vibrio cholerae], encoded by VC1624 (VC_1624)
   follows step 2
5. carboxyspermidine + H+ => spermidine + CO2 (EC 4.1.1.96; RXN-11564)
   enzyme: carboxyspermidine decarboxylase [Campylobacter jejuni], encoded by C8J_1418; cofactors: pyridoxal 5'-phosphate
   enzyme: carboxyspermidine decarboxylase [Vibrio vulnificus], encoded by VVI_3048 (VV1_3048)
   enzyme: carboxyspermidine decarboxylase [Vibrio alginolyticus NBRC 15630 = ATCC 17749], encoded by nspC (Q56575)
6. H+ + L-2,4-diaminobutanoate => propane-1,3-diamine + CO2 (EC 4.1.1.86; 4.1.1.86-RXN)
   enzyme: L-2,4-diaminobutyrate decarboxylase [Sinorhizobium meliloti], encoded by rhbB (RA1259)
   enzyme: diaminobutyrate decarboxylase [Acinetobacter baumannii AYE], encoded by ddc (B0VCM7); cofactors: pyridoxal 5'-phosphate
   enzyme: L-2,4-diaminobutyrate decarboxylase [Vibrio cholerae], encoded by VC1625 (D0WZF8)
   enzyme: L-2,4-diaminobutyrate decarboxylase [Acinetobacter calcoaceticus], encoded by ddc (D0S1M8); cofactors: pyridoxal 5'-phosphate; activated by Ca2+ (allosteric)
7. L-aspartate 4-semialdehyde + propane-1,3-diamine + NADPH + H+ => carboxynorspermidine + NADP+ + H2O (EC 1.5.1.43; RXN-11565)
   enzyme: carboxynorspermidine dehydrogenase [Vibrio cholerae], encoded by VC1624 (VC_1624)
   enzyme: carboxynorspermidine dehydrogenase [Vibrio alginolyticus NBRC 15630 = ATCC 17749], encoded by nspC (A0A0H0Y814); activated by L-dithiothreitol; inhibited by N-ethylmaleimide, iodoacetamide
   follows step 2, 3
8. H+ + carboxynorspermidine => norspermidine + CO2 (EC 4.1.1.96; RXN-9380)
   enzyme: carboxynorspermidine decarboxylase [Vibrio cholerae], encoded by VC1623 (VC_1623)
   enzyme: carboxynorspermidine decarboxylase [Vibrio vulnificus], encoded by VVI_3048 (VV1_3048)
   enzyme: carboxynorspermidine decarboxylase [Vibrio alginolyticus NBRC 15630 = ATCC 17749], encoded by nspC (Q56575); cofactors: pyridoxal 5'-phosphate; activated by L-dithiothreitol; inhibited by Zn2+, Mn2+, Fe2+, Fe3+

Genes (23): lysCβ, dapG, thrA, MJ0571, lysC, metL, AK3, yclM, asd, AT1G14810, dat, pvdH, rhbA, ectB, VC1625, C8J_0166, nspC, VC1624, C8J_1418, VVI_3048, rhbB, ddc, VC1623

Identifier: PWY-6565
Pathway class: Amide, Amidine, Amine, and Polyamine Biosynthesis
Sub-pathways: spermidine biosynthesis II; norspermidine biosynthesis
Expected taxonomic range: Vibrionaceae
Key reactions: diaminobutyrate-2-oxoglutarate transaminase; L-2,4-diaminobutyrate decarboxylase; carboxynorspermidine decarboxylase; carboxynorspermidine dehydrogenase; carboxyspermidine decarboxylase; carboxyspermidine synthase; diaminobutyrate-2-oxoglutarate transaminase; L-2,4-diaminobutyrate decarboxylase; carboxynorspermidine decarboxylase; carboxynorspermidine dehydrogenase
